Curated chemical-gene interactions, Comparative Toxicogenomics Database
Organism: Coturnix japonica

Effects on cell and tissue processes:
- [fipronil affects regulation of glycogen metabolic process] which results in decreased abundance of the compound, in Liver (PMID 28108161)

Compound: Liver Glycogen (MeSH D008112)
